PRC1.3a complex
Homo sapiens, CORUM

Functions: regulation of DNA-templated transcription; PRC1 complex
Cell line: 293T-REx cells
Purification: cosedimentation through density gradient; tandem affinity purification
Reference: PMID 22325352

Subunits (10):
- AUTS2 (activator of transcription and developmental regulator AUTS2): Autism susceptibility gene 2 protein
- CSNK2A1 (casein kinase 2 alpha 1): Casein kinase II subunit alpha
- CSNK2A2 (casein kinase 2 alpha 2): Casein kinase II subunit alpha'
- CSNK2B (casein kinase 2 beta): Casein kinase II subunit beta
- FBRS (fibrosin): Probable fibrosin-1
- FBRSL1 (fibrosin like 1): Fibrosin-1-like protein
- PCGF3 (polycomb group ring finger 3): Polycomb group RING finger protein 3
- RING1 (ring finger protein 1): E3 ubiquitin-protein ligase RING1
- RNF2 (ring finger protein 2): E3 ubiquitin-protein ligase RING2
- RYBP (RING1 and YY1 binding protein): RING1 and YY1-binding protein
